MNXR137347: Peroxisomal 2,4-dienoyl-CoA reductase SPS19

Reaction: trans-2,4-C16-CoA + NADPH = trans-2-C16-CoA + NADP(+)
Not balanced or not checked.
Compounds:
- trans-2,4-C16-CoA (MNXM13070; seedM:cpd16866)
- NADPH (MNXM738702; chebi:57783), C21H26N7O17P3, charge -4, SMILES NC(=O)C1=CN([C@@H]2O[C@H](COP(=O)([O-])OP(=O)([O-])OC[C@H]3O[C@@H](N4C=NC5=C4N=CN=C5N)[C@H](OP(=O)([O-])[O-])[C@@H]3O)[C@@H](O)[C@H]2O)C=CC1
- trans-2-C16-CoA (MNXM5956; seedM:cpd16834)
- NADP(+) (MNXM5; chebi:58349), C21H25N7O17P3, charge -3, SMILES NC(=O)C1=CC=C[N+]([C@@H]2O[C@H](COP(=O)([O-])OP(=O)([O-])OC[C@H]3O[C@@H](N4C=NC5=C4N=CN=C5N)[C@H](OP(=O)([O-])[O-])[C@@H]3O)[C@@H](O)[C@H]2O)=C1

The same reaction in each source database:
- ModelSEED rxn13090 (Peroxisomal 2,4-dienoyl-CoA reductase SPS19; 2,4-dienoyl-CoA reductase SPS19; SPS19_4): NADPH + H+ + trans-2,4-C16-CoA = NADP + trans-2-C16-CoA
